LSM10 (LSM10, U7 small nuclear RNA associated)
Signalling relations curated in SPIKE. Organism: Homo sapiens.

Member of: U7 snRNP-specific Sm core complex (complex)
Interacts with: CASP4 (Y2H) [PMID 17145710]; LSM3 (IP) [PMID 16189514]